Candidate Homo sapiens genes, from OCR of the figure and alias matching: DKK1, WNT3A, LRP5, GSK3B, APC, CTNNB1

Caption: Proposed model of Cripto-1 modulation of the Wnt/β-catenin signaling pathway. Cripto-1 can regulate the Wnt/β-catenin signaling pathway through the binding of LRP5/6, which also bind to caveolin-1 in the lipid raft as well as Cripto-1. Cripto-1 facilitates the phosphorylation of LRP5/6 induced by Wnt3a. The phosphorylated LRP6 leads to recruitment of the Axin complex (Axin, APC and GSK3β) to the Wnt receptor complex. The receptor complex is then internalized via a caveolin-mediated route to induce the cytoplasmic accumulation of β-catenin. β-catenin can then form a complex with Tcf/Lef and activate the transcription of target genes after translocation to the nucleus. Cripto-1 also might interfere with the internalization of LRP5/6 that is facilitated by Dkk1, which is a potent inhibitor of the Wnt/β-catenin signaling pathway.
Paper: Cripto-1 enhances the canonical Wnt/β-catenin signaling pathway by binding to LRP5 and LRP6 co-receptors. Tadahiro Nagaoka, et al. Cell Signal. ;25(1):178-189. PMC3508164, Fig. 12
Pathway figure: Proposed model of Cripto-1 modulation of the Wnt/Beta-catenin signaling pathway
